sulfur-oxidizing heterodisulfide reductase-like enzyme system (type I) subunit C
KEGG ortholog K28387
Symbol: hdrC
EC: 1.8.4.17

Functional classification:
KEGG Orthology (KO) > Not Included in Pathway or Brite > Unclassified: metabolism > Enzymes with EC numbers
Enzymes > 1. Oxidoreductases > 1.8  Acting on a sulfur group of donors > 1.8.4  With a disulfide as acceptor > 1.8.4.17  sulfur-oxidizing heterodisulfide reductase-like enzyme system (type I)

Cross-references:
COG: COG1150

References:
Boughanemi S et al. Microbial oxidative sulfur metabolism: biochemical evidence of the membrane-bound heterodisulfide reductase-like complex of the bacterium Aquifex aeolicus. FEMS Microbiol Lett 363:fnw156 (2016) doi:10.1093/femsle/fnw156
Koch T and Dahl C. A novel bacterial sulfur oxidation pathway provides a new link between the cycles of organic and inorganic sulfur compounds. ISME J 12:2479-2491 (2018) doi:10.1038/s41396-018-0209-7
